Pathway figure: Peroxisome proliferator-activated receptor G (PPARG) is a ligand-activated nuclear receptor with potent anti-inflammatory properties that modulates the immune inflammatory response
Paper: Innate immunity and monocyte-macrophage activation in atherosclerosis. Joseph Shalhoub, et al. J Inflamm (Lond). 2011;8:9-9. PMC3094203, F3
Candidate Homo sapiens genes, from OCR of the figure and alias matching: IL10, IL4, CD36, CD163

Caption: Peroxisome proliferator-activated receptor γ (PPARγ) is a ligand-activated nuclear receptor with potent anti-inflammatory properties that modulates the immune inflammatory response. It has been observed in human atherosclerotic lesions and is involved in macrophage cholesterol homeostasis, cellular differentiation, lipid storage, insulin modulation, macrophage lipid homeostasis and anti-inflammatory activities. Molecules such as oxidised low density lipoprotein (oxLDL) or fatty acids may stimulate inflammatory mediators such as 9- and 13- hydroxyoctadecadienoic acid (HODE) generated via the 12,15 lipoxygenase pathway. These are ligands for PPARγ. IL4 is a cytokine that can stimulate PPARγ. PPARγ activation is also associated with the expression of M2 macrophage markers such as the mannose receptor (MR) also known as CD206 []. AMAC1, alternative activated macrophage associated CC-chemokine 1; AP1, activator protein 1; CD, cluster of differentiation; IL, interleukin; NFκB, nuclear factor kappa B; SR, scavenger receptor; STAT, signal transducer and activator of transcription.
